A compound

## Properties
* Formula: C28H46O3
* Exact mass: 430.3447
* Mol weight: 430.663

## Reactions
* (22S)-22-Hydroxycampest-4-en-3-one + [Reduced NADPH---hemoprotein reductase] + Oxygen <=> this compound + [Oxidized NADPH---hemoprotein reductase] + H2O (R07787, EC 1.14.14.147)
* (22R,23R)-22,23-Dihydroxycampesterol <=> this compound (R07789)
* this compound <=> 3-Dehydro-6-deoxoteasterone (R07790)

## Pathways
* Brassinosteroid biosynthesis (map00905)

## Classification
* Lipids > ST  Sterol lipids > ST01 Sterols > ST0103 Ergosterols and C24-methyl derivatives

This compound is (22R,23R)-22,23-Dihydroxy-campest-4-en-3-one.
KEGG compound C16253

## Cross-references
* PubChem: 47205561
* ChEBI: 80402
* NIKKAJI: J2.799.238B
